Pathway: pentose phosphate pathway
Organism: Burkholderia orbicola (strain AU 1054)

Class: Carbohydrate degradation

Sub-pathway: D-ribose 5-phosphate from D-ribulose 5-phosphate (non-oxidative stage)
Step 1 of 1: Ribose-5-phosphate isomerase A, gene rpiA (Bcen_1069), UniProt Q1BWM9, EC 5.3.1.6
  aldehydo-D-ribose 5-phosphate = D-ribulose 5-phosphate [RHEA:14657]
  Function: Catalyzes the reversible conversion of ribose-5-phosphate to ribulose 5-phosphate.
  Evidence for the pathway: by sequence model

Sub-pathway: D-glyceraldehyde 3-phosphate and beta-D-fructose 6-phosphate from D-ribose 5-phosphate and D-xylulose 5-phosphate (non-oxidative stage)
Step 2 of 3: Transaldolase, gene tal (Bcen_1723), UniProt Q1BUS8, EC 2.2.1.2
  D-sedoheptulose 7-phosphate + D-glyceraldehyde 3-phosphate = D-erythrose 4-phosphate + beta-D-fructose 6-phosphate [RHEA:17053]
  Location: Cytoplasm
  Evidence for the pathway: by sequence model
